Curated chemical-gene interactions, Comparative Toxicogenomics Database
Organism: Tigriopus japonicus

The compound results in decreased expression of mRNA:
- CPR125, FIG4, MAP3K1, POLR3B, POR, TSL, TUBA1A, VG (PMID 19515434)

The compound results in increased expression of mRNA:
- ACR-16, ARF4, CPR, CYP9A19, HEBP1, HSPB6 (PMID 19515434)

Compound: cupric chloride (MeSH C029892)
